A biochemical reaction

## Equation
CTP + sn-Glycerol 3-phosphate <=> Diphosphate + CDP-glycerol

## Compounds
  Diphosphate (C00013, H4P2O7)
  CTP (C00063, C9H16N3O14P3)
  sn-Glycerol 3-phosphate (C00093, C3H9O6P)
  CDP-glycerol (C00513, C12H21N3O13P2)

## Substrate-product pairs
  sn-Glycerol 3-phosphate / CDP-glycerol (RC00002)

## Pathways
  Glycerophospholipid metabolism (map00564)

This reaction is CTP:sn-glycerol-3-phosphate cytidylyltransferase.
KEGG reaction R00856

## Enzymes
  glycerol-3-phosphate cytidylyltransferase (EC 2.7.7.39)

## Orthologs
  glycerol-3-phosphate cytidylyltransferase (tagD, K00980)

## Cross-references
  RHEA: 13364
